MUC5AC: innate immunity interactions
Curated in InnateDB. Organism: Homo sapiens.

- ARG2 physically associates with MUC5AC (physical association). anti bait coimmunoprecipitation, epithelial cell of lung, lung adenocarcinoma cell line, PMID 22403803
- GLI1 physically associates with MUC5AC promoter (physical association). chromatin immunoprecipitation assay, epithelial cell, colorectal adenocarcinoma cell line, PMID 25166306